Reactions with no subsystem in Lactococcus lactis (part 1 of 2)
Subsystem of Oliveira2005 - Genome-scale metabolic network of Lactococcus lactis (iAO358) (BioModels MODEL1507180014), a genome-scale metabolic model of Lactococcus lactis. It holds 525 reactions.

reaction | equation | compartment | EC | gene rule | PMID
xylM | L-arabinose <-> beta-L-arabinose | cytoplasm | - | - | -
xylM | lactose <-> beta-lactose | cytoplasm | - | - | -
bglA | 6-phospho-beta-D-glucoside-(1,4)-D-glucose + H2O -> D-glucose + D-glucose 6-phosphate | cytoplasm | - | - | -
glk | ATP + D-glucose -> ADP + D-glucose 6-phosphate | cytoplasm | - | - | -
pgiA | D-glucose 6-phosphate <-> D-fructose 6-phosphate | cytoplasm | - | - | -
pfk | ATP + D-fructose 6-phosphate -> ADP + D-fructose 1,6-bisphosphate | cytoplasm | - | - | -
fbp | D-fructose 1,6-bisphosphate + H2O -> D-fructose 6-phosphate + phosphate | cytoplasm | - | - | -
unk | D-glyceraldehyde 3-phosphate + sedoheptulose 7-phosphate <-> D-erythrose 4-phosphate + D-fructose 6-phosphate | cytoplasm | - | - | -
tkt | D-erythrose 4-phosphate + D-xylulose 5-phosphate <-> D-fructose 6-phosphate + D-glyceraldehyde 3-phosphate | cytoplasm | - | - | -
mtlD | D-mannitol 1-phosphate + NAD(+) <-> D-fructose 6-phosphate + NADH | cytoplasm | - | - | -
pmi | D-mannose 6-phosphate <-> D-fructose 6-phosphate | cytoplasm | - | - | -
scrK | ATP + D-fructose <-> ADP + D-fructose 6-phosphate | cytoplasm | - | - | -
glmS | D-fructose 6-phosphate + L-glutamine <-> D-glucosamine 6-phosphate + L-glutamate | cytoplasm | - | - | -
nagB | D-glucosamine 6-phosphate + H2O <-> D-fructose 6-phosphate + NH3 | cytoplasm | - | - | -
nagA | H2O + N-acetyl-D-glucosamine 6-phosphate <-> acetate + D-glucosamine 6-phosphate | cytoplasm | - | - | -
ackA2 | acetyl phosphate + ADP <-> acetate + ATP | cytoplasm | - | - | -
ackA1 | acetyl phosphate + ADP <-> acetate + ATP | cytoplasm | - | - | -
femD | D-glucosamine 1-phosphate <-> D-glucosamine 6-phosphate | cytoplasm | - | - | -
gltB | 2 L-glutamate + NADP(+) <-> L-glutamine + NADPH + 2-oxoglutarate | cytoplasm | - | - | -
gltD | 2 L-glutamate + NADP(+) <-> L-glutamine + NADPH + 2-oxoglutarate | cytoplasm | - | - | -
carB | 2 ATP + CO2 + H2O + L-glutamine -> 2 ADP + carbamoyl phosphate + L-glutamate + phosphate | cytoplasm | - | - | -
argF | carbamoyl phosphate + L-ornithine <-> L-citrulline + phosphate | cytoplasm | - | - | -
argG | ATP + L-aspartate + L-citrulline -> AMP + diphosphate + L-argininosuccinate | cytoplasm | - | - | -
argH | L-argininosuccinate <-> fumarate + L-arginine | cytoplasm | - | - | -
frdC | FAD + succinate <-> FADH(2) + fumarate | cytoplasm | - | - | -
metF | FADH(2) + 5,10-methylenetetrahydrofolate -> FAD + 5-methyltetrahydrofolate | cytoplasm | - | - | -
metE | L-homocysteine + 5-methyltetrahydrofolate <-> L-methionine + tetrahydrofolate | cytoplasm | - | - | -
metK | ATP + H2O + L-methionine -> diphosphate + phosphate + S-adenosyl-L-methionine | cytoplasm | - | - | -
ubiE | S-adenosyl-L-methionine + 2-demethyl menaquinone -> menaquinol + S-adenosyl-L-homocysteine | cytoplasm | - | - | -
unk | menaquinol <-> 2 H(+) + menaquinone | cytoplasm | - | - | -
unk | H2O + S-adenosyl-L-homocysteine <-> adenosine + L-homocysteine | cytoplasm | - | - | -
add | adenosine + H2O -> inosine + NH3 | cytoplasm | - | - | -
deoD | inosine + phosphate <-> D-ribose 1-phosphate + hypoxanthine | cytoplasm | - | - | -
deoB | D-ribose 5-phosphate <-> D-ribose 1-phosphate | cytoplasm | - | - | -
deoD | guanosine + phosphate <-> D-ribose 1-phosphate + guanine | cytoplasm | - | - | -
deoD | deoxyguanosine + phosphate <-> D-ribose 1-phosphate + guanine | cytoplasm | - | - | -
deoD | deoxyinosine + phosphate <-> D-ribose 1-phosphate + hypoxanthine | cytoplasm | - | - | -
deoD | phosphate + xanthosine <-> D-ribose 1-phosphate + xanthine | cytoplasm | - | - | -
udp | phosphate + uridine <-> D-ribose 1-phosphate + uracil | cytoplasm | - | - | -
udp | deoxyuridine + phosphate <-> D-ribose 1-phosphate + uracil | cytoplasm | - | - | -
pdp | cytidine + phosphate <-> cytosine + D-ribose 1-phosphate | cytoplasm | - | - | -
pdp | deoxycytidine + phosphate <-> cytosine + D-ribose 1-phosphate | cytoplasm | - | - | -
pdp | phosphate + thymidine <-> D-ribose 1-phosphate + thymine | cytoplasm | - | - | -
upp | uracil + 5-phospho-alpha-D-ribose 1-diphosphate <-> diphosphate + UMP | cytoplasm | - | - | -
pyrH | ATP + UMP <-> ADP + UDP | cytoplasm | - | - | -
nucA | H2O + UMP -> phosphate + uridine | cytoplasm | - | - | -
udk | ATP + uridine -> ADP + UMP | cytoplasm | - | - | -
RNAass | 26.2 AMP + 40 ATP + 20 CMP + 32.2 GMP + 21.6 UMP -> 40 ADP + 40 phosphate + 100 RNA | cytoplasm | - | - | -
BIOMass | 0.074 DNA + 0.015 LTA + 0.119 PG + 0.064 POLYS + 4.201 PROT + 0.329 RNA -> BIOMASS | cytoplasm | - | - | -
BIOMass | 0.074 DNA + 0.032 LIP + 0.015 LTA + 0.119 PG + 0.064 POLYS + 4.201 PROT + 0.329 RNA -> BIOMASS | cytoplasm | - | - | -
BIOMass | 26 ATP + 0.074 DNA + 0.032 LIP + 0.015 LTA + 0.119 PG + 0.064 POLYS + 4.201 PROT + 0.329 RNA -> 26 ADP + BIOMASS + 26 phosphate | cytoplasm | - | - | -
BIOMass | 19 ATP + 0.074 DNA + 0.032 LIP + 0.015 LTA + 0.119 PG + 0.064 POLYS + 4.201 PROT + 0.329 RNA -> 19 ADP + BIOMASS + 19 phosphate | cytoplasm | - | - | -
RNAass | 26.2 AMP + 40 ATP + 20 CMP + 32.2 GMP + 21.6 UMP -> 40 ADP + 100 diphosphate + 40 phosphate + 100 RNA | cytoplasm | - | - | -
xpt | xanthine + 5-phospho-alpha-D-ribose 1-diphosphate <-> diphosphate + XMP | cytoplasm | - | - | -
guaA | ATP + H2O + L-glutamine + XMP -> AMP + diphosphate + GMP + L-glutamate | cytoplasm | - | - | -
guaC | GMP + NADPH -> H(+) + IMP + NADP(+) + NH3 | cytoplasm | - | - | -
purH | 5-formamido-1-(5-phospho-D-ribosyl)imidazole-4-carboxamide <-> H2O + IMP | cytoplasm | - | - | -
purA | GTP + IMP + L-aspartate <-> adenylosuccinate + GDP + phosphate | cytoplasm | - | - | -
purB | adenylosuccinate <-> AMP + fumarate | cytoplasm | - | - | -
unk | fumarate + H2O <-> (S)-malate | cytoplasm | - | - | -
mleS | (S)-malate -> CO2 + (S)-lactate | cytoplasm | - | - | -
ldh | H(+) + NADH + pyruvate <-> NAD(+) + (S)-lactate | cytoplasm | - | - | -
gapA | D-glyceraldehyde 3-phosphate + NAD(+) + phosphate <-> H(+) + NADH + 3-phospho-D-glyceroyl phosphate | cytoplasm | - | - | -
gapB | D-glyceraldehyde 3-phosphate + NAD(+) + phosphate <-> H(+) + NADH + 3-phospho-D-glyceroyl phosphate | cytoplasm | - | - | -
pgk | ADP + 3-phospho-D-glyceroyl phosphate <-> ATP + 3-phospho-D-glycerate | cytoplasm | - | - | -
pmg | 3-phospho-D-glycerate <-> 2-phospho-D-glycerate | cytoplasm | - | - | -
yjhF | 3-phospho-D-glycerate <-> 2-phospho-D-glycerate | cytoplasm | - | - | -
yrjI | 3-phospho-D-glycerate <-> 2-phospho-D-glycerate | cytoplasm | - | - | -
enoA | 2-phospho-D-glycerate <-> H2O + phosphoenolpyruvate | cytoplasm | - | - | -
enoB | 2-phospho-D-glycerate <-> H2O + phosphoenolpyruvate | cytoplasm | - | - | -
pyk | ADP + phosphoenolpyruvate -> ATP + pyruvate | cytoplasm | - | - | -
ldhB | H(+) + NADH + pyruvate <-> NAD(+) + (S)-lactate | cytoplasm | - | - | -
ldhX | H(+) + NADH + pyruvate <-> NAD(+) + (S)-lactate | cytoplasm | - | - | -
pdhD | dihydrolipoamide + NAD(+) -> H(+) + lipoamide + NADH | cytoplasm | - | - | -
pdhA | lipoamide + pyruvate -> CO2 + S-acetyldihydrolipoamide | cytoplasm | - | - | -
pdhC | CoA + S-acetyldihydrolipoamide -> acetyl-CoA + dihydrolipoamide | cytoplasm | - | - | -
pfl | CoA + pyruvate <-> acetyl-CoA + formate | cytoplasm | - | - | -
adhE | acetyl-CoA + NADH <-> acetaldehyde + CoA + NAD(+) | cytoplasm | - | - | -
deoC | 2-deoxy-D-ribose 5-phosphate <-> acetaldehyde + D-glyceraldehyde 3-phosphate | cytoplasm | - | - | -
adhA | acetaldehyde + H(+) + NADH <-> ethanol + NAD(+) | cytoplasm | - | - | -
mae | (S)-malate + NAD(+) -> CO2 + NADH + pyruvate | cytoplasm | - | - | -
pdhB | lipoamide + pyruvate -> CO2 + S-acetyldihydrolipoamide | cytoplasm | - | - | -
poxL | H2O + O2 + phosphate + pyruvate -> acetyl phosphate + CO2 + H2O2 | cytoplasm | - | - | -
pta | acetyl-CoA + phosphate <-> acetyl phosphate + CoA | cytoplasm | - | - | -
ackA2 | acetyl phosphate + ADP -> acetate + ATP | cytoplasm | - | - | -
ackA1 | acetyl phosphate + ADP -> acetate + ATP | cytoplasm | - | - | -
pycA | ATP + CO2 + pyruvate <-> ADP + oxaloacetate + phosphate | cytoplasm | - | - | -
gltA | acetyl-CoA + H2O + oxaloacetate <-> citrate + CoA | cytoplasm | - | - | -
citB | citrate <-> isocitrate | cytoplasm | - | - | -
icd | isocitrate + NADP(+) -> CO2 + H(+) + NADPH + 2-oxoglutarate | cytoplasm | - | - | -
unk | CoA + NAD(+) + 2-oxoglutarate -> CO2 + H(+) + NADH + succinyl-CoA | cytoplasm | - | - | -
unk | ADP + phosphate + succinyl-CoA <-> ATP + CoA + succinate | cytoplasm | - | - | -
metB1 | L-cysteine + O-succinyl-L-homoserine <-> cystathionine + succinate | cytoplasm | - | - | -
metB2 | L-cysteine + O-succinyl-L-homoserine <-> cystathionine + succinate | cytoplasm | - | - | -
metC | cystathionine + H2O -> L-homocysteine + NH3 + pyruvate | cytoplasm | - | - | -
unk | L-homocysteine + L-serine -> cystathionine + H2O | cytoplasm | - | - | -
unk | cystathionine + H2O -> L-cysteine + NH3 + 2-oxobutanoate | cytoplasm | - | - | -
PROTass | 430.6 ATP + 9.2 glycine + 8.6 L-alanine + 4.1 L-arginine + 5.9 L-asparagine + 3.1 L-aspartate + 3.4 L-cysteine + 3.6 L-glutamate + 6.4 L-glutamine + 1.5 L-histidine + 6.1 L-isoleucine + 8.7 L-leucine + 7.2 L-lysine + 2.5 L-methionine + 3.8 L-phenylalanine + 3.5 L-proline + 5.1 L-serine + 5.6 L-threonine + 1.7 L-tryptophan + 2.7 L-tyrosine + 7.2 L-valine -> 430.6 ADP + 430.6 phosphate + 100 PROT | cytoplasm | - | - | -
PROTass | 430.6 ATP + 9.4 glycine + 8 L-alanine + 4.2 L-arginine + 6 L-asparagine + 2.7 L-aspartate + 3.5 L-cysteine + 3.3 L-glutamate + 6.5 L-glutamine + 1.6 L-histidine + 6.2 L-isoleucine + 8.8 L-leucine + 7 L-lysine + 2.5 L-methionine + 3.8 L-phenylalanine + 3.6 L-proline + 5.2 L-serine + 5.8 L-threonine + 1.7 L-tryptophan + 2.7 L-tyrosine + 7.4 L-valine -> 430.6 ADP + 430.6 phosphate + 100 PROT | cytoplasm | - | - | -
ilvB | pyruvate + 2-oxobutanoate -> CO2 + 2-aceto-2-hydroxybutanoate | cytoplasm | - | - | -
ilvC | H(+) + 2-aceto-2-hydroxybutanoate + NADPH <-> 2,3-dihydroxy-3-methylpentanoate + NADP(+) | cytoplasm | - | - | -
ilvD | 2,3-dihydroxy-3-methylpentanoate -> H2O + 3-methyl-2-oxopentanoate | cytoplasm | - | - | -
unk | L-methionine + 3-methyl-2-oxopentanoate <-> L-isoleucine + 4-methylthio 2-oxobutyrate | cytoplasm | - | - | -
bcaT | L-isoleucine + 2-oxoglutarate <-> L-glutamate + 3-methyl-2-oxopentanoate | cytoplasm | - | - | -
glnA | ATP + L-glutamate + NH3 -> ADP + L-glutamine + phosphate | cytoplasm | - | - | -
carA | 2 ATP + CO2 + H2O + L-glutamine -> 2 ADP + carbamoyl phosphate + L-glutamate + phosphate | cytoplasm | - | - | -
arcC3 | ADP + carbamoyl phosphate <-> ATP + CO2 + NH3 | cytoplasm | - | - | -
arcC2 | ADP + carbamoyl phosphate <-> ATP + CO2 + NH3 | cytoplasm | - | - | -
arcC1 | ADP + carbamoyl phosphate <-> ATP + CO2 + NH3 | cytoplasm | - | - | -
pyrB | carbamoyl phosphate + L-aspartate <-> N-carbamoyl-L-aspartate + phosphate | cytoplasm | - | - | -
pyrC | N-carbamoyl-L-aspartate <-> H2O + (S)-dihydroorotate | cytoplasm | - | - | -
pydB | O2 + (S)-dihydroorotate -> H2O2 + orotate | cytoplasm | - | - | -
pydB | NAD(+) + (S)-dihydroorotate <-> H(+) + NADH + orotate | cytoplasm | - | - | -
pyrE | orotate + 5-phospho-alpha-D-ribose 1-diphosphate <-> diphosphate + orotidine 5-phosphate | cytoplasm | - | - | -
pyrF | orotidine 5-phosphate -> CO2 + UMP | cytoplasm | - | - | -
pydA | O2 + (S)-dihydroorotate -> H2O2 + orotate | cytoplasm | - | - | -
gadB | L-glutamate -> CO2 + 4-aminobutanoate | cytoplasm | - | - | -
aspB | L-glutamate + oxaloacetate <-> L-aspartate + 2-oxoglutarate | cytoplasm | - | - | -
aspC | L-glutamate + oxaloacetate <-> L-aspartate + 2-oxoglutarate | cytoplasm | - | - | -
asnB | ATP + L-aspartate + L-glutamine -> AMP + diphosphate + L-asparagine + L-glutamate | cytoplasm | - | - | -
ansB | H2O + L-asparagine -> L-aspartate + NH3 | cytoplasm | - | - | -
asnH | ATP + L-aspartate + L-glutamine -> AMP + diphosphate + L-asparagine + L-glutamate | cytoplasm | - | - | -
unk | L-glutamate + pyruvate -> L-alanine + 2-oxoglutarate | cytoplasm | - | - | -
dal | L-alanine <-> D-alanine | cytoplasm | - | - | -
ddl | ATP + 2 D-alanine -> ADP + D-alanyl-D-alanine + phosphate | cytoplasm | - | - | -
murF | ATP + D-alanyl-D-alanine + UDP-N-acetylmuramoyl-L-alanyl-D-glutamyl-L-lysine -> ADP + H2O + phosphate + UDP-N-acetylmuramoyl-L-alanyl-D-glutamyl-L-lysyl-D-alanyl-D-alanine | cytoplasm | - | - | -
mraY | UDP-N-acetylmuramoyl-L-alanyl-D-glutamyl-L-lysyl-D-alanyl-D-alanine + undecaprenyl phosphate -> N-acetylmuramoyl-L-alanyl-D-glutamyl-L-lysyl-D-alanyl-D-alanine-diphosphoundecaprenol + UMP | cytoplasm | - | - | -
murG | N-acetylmuramoyl-L-alanyl-D-glutamyl-L-lysyl-D-alanyl-D-alanine-diphosphoundecaprenol + UDP-N-acetyl-D-glucosamine -> N-acetylmuramoyl-(N-acetyl-D-glucosamine)-L-alanyl-D-glutamyl-L-lysyl-D-alanyl-D-alanine-diphosphoundecaprenol + UDP | cytoplasm | - | - | -
lump | D-aspartate + N-acetylmuramoyl-(N-acetyl-D-glucosamine)-L-alanyl-D-glutamyl-L-lysyl-D-alanyl-D-alanine-diphosphoundecaprenol -> L-alanine + PG + undecaprenyl diphosphate | cytoplasm | - | - | -
murC | ATP + L-alanine + UDP-N-acetylmuramate -> ADP + H2O + phosphate + UDP-N-acetylmuramoyl-L-alanine | cytoplasm | - | - | -
murD | ATP + D-glutamate + UDP-N-acetylmuramoyl-L-alanine -> ADP + H2O + phosphate + UDP-N-acetylmuramoyl-L-alanyl-D-glutamate | cytoplasm | - | - | -
murE | ATP + L-lysine + UDP-N-acetylmuramoyl-L-alanyl-D-glutamate -> ADP + H2O + phosphate + UDP-N-acetylmuramoyl-L-alanyl-D-glutamyl-L-lysine | cytoplasm | - | - | -
unk | H2O + undecaprenyl diphosphate -> phosphate + undecaprenyl phosphate | cytoplasm | - | - | -
bacA | ATP + undecaprenol <-> ADP + undecaprenyl phosphate | cytoplasm | - | - | -
lump | (glycerol phosphate)(16) + 6.08 D-alanine + 9.76 UDP-galactose -> D-alanyl-D-galactosyl-poly(glycerol phosphate) + 9.76 UDP | cytoplasm | - | - | -
lump | D-alanyl-D-galactosyl-poly(glycerol phosphate) + diglucosyl diacylglycerol -> H2O + LTA | cytoplasm | - | - | -
serC | phosphoserine + 2-oxoglutarate <-> L-glutamate + 3-phosphohydroxypyruvate | cytoplasm | - | - | -
unk | L-methionine + 2-oxoglutarate <-> L-glutamate + 4-methylthio 2-oxobutyrate | cytoplasm | - | - | -
bcaT | L-valine + 2-oxoglutarate <-> L-glutamate + 3-methyl-2-oxobutanoate | cytoplasm | - | - | -
bcaT | L-leucine + 2-oxoglutarate <-> L-glutamate + 4-methyl-2-oxopentanoate | cytoplasm | - | - | -
unk | L-glutamate + N-succinyl-L-2-amino-6-oxoheptanedioate <-> N-succinyl-LL-2,6-diaminoheptanedioate + 2-oxoglutarate | cytoplasm | - | - | -
pepV | H2O + N-succinyl-LL-2,6-diaminoheptanedioate -> LL-2,6-diaminoheptanedioate + succinate | cytoplasm | - | - | -
unk | LL-2,6-diaminoheptanedioate <-> meso-2,6-diaminoheptanedioate | cytoplasm | - | - | -
lysA | meso-2,6-diaminoheptanedioate -> CO2 + L-lysine | cytoplasm | - | - | -
ceo | L-lysine + NADPH + pyruvate -> H2O + N6-(L-1-carboxyethyl)-L-lysine + NADP(+) | cytoplasm | - | - | -
zwf | D-glucose 6-phosphate + NADP(+) <-> D-glucono-1,5-lactone 6-phosphate + H(+) + NADPH | cytoplasm | - | - | -
unk | D-glucono-1,5-lactone 6-phosphate + H2O -> 6-phospho-D-gluconate | cytoplasm | - | - | -
gnd | 6-phospho-D-gluconate + NADP(+) -> CO2 + D-ribulose 5-phosphate + H(+) + NADPH | cytoplasm | - | - | -
rpe | D-ribulose 5-phosphate <-> D-xylulose 5-phosphate | cytoplasm | - | - | -
tkt | D-ribose 5-phosphate + D-xylulose 5-phosphate <-> D-glyceraldehyde 3-phosphate + sedoheptulose 7-phosphate | cytoplasm | - | - | -
fbaA | D-fructose 1,6-bisphosphate <-> D-glyceraldehyde 3-phosphate + glycerone phosphate | cytoplasm | - | - | -
tpiA | glycerone phosphate <-> D-glyceraldehyde 3-phosphate | cytoplasm | - | - | -
kdgA | 2-dehydro-3-deoxy-D-gluconate 6-phosphate <-> D-glyceraldehyde 3-phosphate + pyruvate | cytoplasm | - | - | -
unk | D-tagatose 1,6-bisphosphate <-> D-glyceraldehyde 3-phosphate + glycerone phosphate | cytoplasm | - | - | -
trpA | 1-(indol-3-yl)glycerol 3-phosphate + L-serine <-> D-glyceraldehyde 3-phosphate + H2O + L-tryptophan | cytoplasm | - | - | -
unk | indol-3-pyruvate + L-methionine <-> L-tryptophan + 4-methylthio 2-oxobutyrate | cytoplasm | - | - | -
araT | indol-3-pyruvate + L-tyrosine <-> L-tryptophan + 4-hydroxyphenylpyruvate | cytoplasm | - | - | -
araT | indol-3-pyruvate + L-phenylalanine <-> L-tryptophan + phenylpyruvate | cytoplasm | - | - | -
araT | L-tryptophan + 2-oxoglutarate <-> indol-3-pyruvate + L-glutamate | cytoplasm | - | - | -
araT | L-tryptophan + 4-methyl-2-oxopentanoate <-> indol-3-pyruvate + L-leucine | cytoplasm | - | - | -
araT | L-tryptophan + 3-methyl-2-oxopentanoate <-> indol-3-pyruvate + L-isoleucine | cytoplasm | - | - | -
araT | L-tryptophan + phenylpyruvate <-> indol-3-pyruvate + L-phenylalanine | cytoplasm | - | - | -
araT | L-tryptophan + 4-hydroxyphenylpyruvate <-> indol-3-pyruvate + L-tyrosine | cytoplasm | - | - | -
ipd | indol-3-pyruvate -> CO2 + indol-3-acetaldehyde | cytoplasm | - | - | -
unk | H2O + indol-3-acetaldehyde + NAD(+) -> H(+) + indol-3-acetate + NADH | cytoplasm | - | - | -
unk | H(+) + indol-3-pyruvate + NADH -> indol-3-lactate + NAD(+) | cytoplasm | - | - | -
unk | (S)-malate + NAD(+) <-> H(+) + NADH + oxaloacetate | cytoplasm | - | - | -
unk | oxaloacetate -> CO2 + pyruvate | cytoplasm | - | - | -
ilvB | 2 pyruvate -> CO2 + 2-acetolactate | cytoplasm | - | - | -
aldB | 2-acetolactate <-> CO2 + 2-acetoin | cytoplasm | - | - | -
butB | H(+) + 2-acetoin + NADH <-> NAD(+) + (R,R)-butane-2,3-diol | cytoplasm | - | - | -
uxuB | D-fructuronate + H(+) + NADH <-> D-mannonate + NAD(+) | cytoplasm | - | - | -
uxuA | D-mannonate <-> H2O + 2-dehydro-3-deoxy-D-gluconate | cytoplasm | - | - | -
kdgK | ATP + 2-dehydro-3-deoxy-D-gluconate <-> ADP + 2-dehydro-3-deoxy-D-gluconate 6-phosphate | cytoplasm | - | - | -
uxuB | D-tagaturonate + H(+) + NADH <-> D-altronatete + NAD(+) | cytoplasm | - | - | -
serA | NAD(+) + 3-phospho-D-glycerate <-> NADH + 3-phosphohydroxypyruvate | cytoplasm | - | - | -
leuB | NAD(+) + 3-isopropylmalate -> CO2 + NADH + 4-methyl-2-oxopentanoate | cytoplasm | - | - | -
unk | L-methionine + 4-methyl-2-oxopentanoate <-> L-leucine + 4-methylthio 2-oxobutyrate | cytoplasm | - | - | -
araT | L-tyrosine + 4-methyl-2-oxopentanoate <-> L-leucine + 4-hydroxyphenylpyruvate | cytoplasm | - | - | -
araT | L-phenylalanine + 4-methyl-2-oxopentanoate <-> L-leucine + phenylpyruvate | cytoplasm | - | - | -
unk | L-methionine + phenylpyruvate <-> L-phenylalanine + 4-methylthio 2-oxobutyrate | cytoplasm | - | - | -
araT | L-tyrosine + phenylpyruvate <-> L-phenylalanine + 4-hydroxyphenylpyruvate | cytoplasm | - | - | -
araT | L-glutamate + phenylpyruvate <-> L-phenylalanine + 2-oxoglutarate | cytoplasm | - | - | -
araT | L-phenylalanine + 3-methyl-2-oxopentanoate <-> L-isoleucine + phenylpyruvate | cytoplasm | - | - | -
araT | L-tyrosine + 3-methyl-2-oxopentanoate <-> L-isoleucine + 4-hydroxyphenylpyruvate | cytoplasm | - | - | -
unk | L-methionine + 4-hydroxyphenylpyruvate <-> L-tyrosine + 4-methylthio 2-oxobutyrate | cytoplasm | - | - | -
araT | L-glutamate + 4-hydroxyphenylpyruvate <-> L-tyrosine + 2-oxoglutarate | cytoplasm | - | - | -
araT | L-tyrosine + 4-methylthio 2-oxobutyrate <-> L-methionine + 4-hydroxyphenylpyruvate | cytoplasm | - | - | -
unk | H2O + L-methionine -> methanethiol + NH3 + 2-oxobutanoate | cytoplasm | - | - | -
cysD | methanethiol + O-acetyl-L-homoserine -> acetate + L-methionine | cytoplasm | - | - | -
araT | L-phenylalanine + 4-methylthio 2-oxobutyrate <-> L-methionine + phenylpyruvate | cytoplasm | - | - | -
araT | L-tryptophan + 4-methylthio 2-oxobutyrate <-> L-methionine + 4-hydroxyphenylpyruvate | cytoplasm | - | - | -
unk | NADH + 4-hydroxyphenylpyruvate <-> NAD(+) + 4-hydroxyphenyllactate | cytoplasm | - | - | -
hisD | H2O + L-histidinol + 2 NAD(+) -> 3 H(+) + L-histidine + 2 NADH | cytoplasm | - | - | -
unk | H2O + NAD(+) + phenylacetaldehyde -> H(+) + NADH + phenylacetate | cytoplasm | - | - | -
tyrA | NAD(+) + prephenate-tyr <-> CO2 + H(+) + NADH + 4-hydroxyphenylpyruvate | cytoplasm | - | - | -
unk | 0.5 O2 + 4-hydroxyphenylpyruvate -> CO2 + 4-hydroxyphenylacetate | cytoplasm | - | - | -
araT | L-phenylalanine + 4-hydroxyphenylpyruvate <-> L-tyrosine + phenylpyruvate | cytoplasm | - | - | -
unk | H(+) + NADH + phenylpyruvate -> NAD(+) + phenyllactate | cytoplasm | - | - | -
guaB | H2O + IMP + NAD(+) -> H(+) + NADH + XMP | cytoplasm | - | - | -
nucA | H2O + XMP -> phosphate + xanthosine | cytoplasm | - | - | -
c140d | ATP + 7 CoA + 7 FAD + myristate + 7 NAD(+) -> 7 acetyl-CoA + AMP + diphosphate + 7 FADH(2) + 7 H(+) + 7 NADH | cytoplasm | - | - | -
cysE | acetyl-CoA + L-serine <-> CoA + O-acetyl-L-serine | cytoplasm | - | - | -
cysK | H2S + O-acetyl-L-serine -> acetate + L-cysteine | cytoplasm | - | - | -
cysM | H2S + O-acetyl-L-serine -> acetate + L-cysteine | cytoplasm | - | - | -
leuA | acetyl-CoA + H2O + 3-methyl-2-oxobutanoate -> CoA + 2-isopropylmalate | cytoplasm | - | - | -
leuD | H2O + 2-isopropylmaleate <-> 2-isopropylmalate | cytoplasm | - | - | -
argJ | acetyl-CoA + L-glutamate -> CoA + N-acetyl-L-glutamate | cytoplasm | - | - | -
argB | ATP + N-acetyl-L-glutamate -> ADP + N-acetyl-5-glutamyl phosphate | cytoplasm | - | - | -
argC | H(+) + N-acetyl-5-glutamyl phosphate + NADPH <-> N-acetyl-L-glutamate 5-semialdehyde + NADP(+) + phosphate | cytoplasm | - | - | -
argD | L-glutamate + N-acetyl-L-glutamate 5-semialdehyde <-> N2-acetyl-L-ornithine + 2-oxoglutarate | cytoplasm | - | - | -
argE | H2O + N2-acetyl-L-ornithine -> acetate + L-ornithine | cytoplasm | - | - | -
ceo | L-ornithine + NADPH + pyruvate -> H2O + N5-(L-1-carboxyethyl)-L-ornithine + NADP(+) | cytoplasm | - | - | -
gntZ | 6-phospho-D-gluconate + NADP(+) -> CO2 + D-ribulose 5-phosphate + H(+) + NADPH | cytoplasm | - | - | -
rpiA | D-ribulose 5-phosphate <-> D-ribose 5-phosphate | cytoplasm | - | - | -
prsB | ATP + D-ribose 5-phosphate -> AMP + 5-phospho-alpha-D-ribose 1-diphosphate | cytoplasm | - | - | -
hisG | ATP + 5-phospho-alpha-D-ribose 1-diphosphate <-> 1-(5-phospho-D-ribosyl)-ATP + diphosphate | cytoplasm | - | - | -
hisI | 1-(5-phospho-D-ribosyl)-ATP + H2O -> 1-(5-phospho-D-ribosyl)-AMP + diphosphate | cytoplasm | - | - | -
hisI | 1-(5-phospho-D-ribosyl)-AMP + H2O -> N-(5'-phospho-D-ribosylformimino)-5-amino-1-(5''-phosphoribosyl)-4-imidazolecarboxamide | cytoplasm | - | - | -
hisA | N-(5'-phospho-D-ribosylformimino)-5-amino-1-(5''-phosphoribosyl)-4-imidazolecarboxamide -> N-(5'-phospho-D-1'-ribulosylformimino)-5-amino-1-(5''-phosphoribosyl)-4-imidazolecarboxamide | cytoplasm | - | - | -
hisH | L-glutamine + N-(5'-phospho-D-1'-ribulosylformimino)-5-amino-1-(5''-phosphoribosyl)-4-imidazolecarboxamide <-> AICAR + D-erythro-1-(imidazol-4-yl)glycerol 3-phosphate + L-glutamate | cytoplasm | - | - | -
purB | 1-(5-phosphoribosyl)-4-(N-succino-carboxamide)- 5-aminoimidazole <-> AICAR + fumarate | cytoplasm | - | - | -
purH | AICAR + 10-formyltetrahydrofolate -> tetrahydrofolate + 5-formamido-1-(5-phospho-D-ribosyl)imidazole-4-carboxamide | cytoplasm | - | - | -
glyA | glycine + H2O + 5,10-methylenetetrahydrofolate <-> L-serine + tetrahydrofolate | cytoplasm | - | - | -
serB | H2O + phosphoserine <-> L-serine + phosphate | cytoplasm | - | - | -
sdaB | L-serine -> NH3 + pyruvate | cytoplasm | - | - | -
als | 2 pyruvate -> CO2 + 2-acetolactate | cytoplasm | - | - | -
chem | 2-acetolactate + O2 -> CO2 + diacetyl | cytoplasm | - | - | -
butA | diacetyl + H(+) + NADH -> 2-acetoin + NAD(+) | cytoplasm | - | - | -
c160d | ATP + 8 CoA + 8 FAD + 8 NAD(+) + palmitate -> 8 acetyl-CoA + AMP + diphosphate + 8 FADH(2) + 8 H(+) + 8 NADH | cytoplasm | - | - | -
glmU | acetyl-CoA + D-glucosamine 1-phosphate -> CoA + N-acetyl-alpha-D-glucosamine 1-phosphate | cytoplasm | - | - | -
glmU | N-acetyl-alpha-D-glucosamine 1-phosphate + UTP <-> diphosphate + UDP-N-acetyl-D-glucosamine | cytoplasm | - | - | -
murA1 | phosphoenolpyruvate + UDP-N-acetyl-D-glucosamine <-> phosphate + UDP-N-acetyl-3-O-(1-carboxyvinyl)-D-glucosamine | cytoplasm | - | - | -
murA2 | phosphoenolpyruvate + UDP-N-acetyl-D-glucosamine <-> phosphate + UDP-N-acetyl-3-O-(1-carboxyvinyl)-D-glucosamine | cytoplasm | - | - | -
murB | NADPH + UDP-N-acetyl-3-O-(1-carboxyvinyl)-D-glucosamine -> NADP(+) + UDP-N-acetylmuramate | cytoplasm | - | - | -
unk | H2SO3 + 3 NADPH <-> 3 H2O + H2S + 3 NADP(+) | cytoplasm | - | - | -
cysD | H2S + O-acetyl-L-homoserine -> acetate + L-homocysteine | cytoplasm | - | - | -
asd | NADPH + 4-phospho-L-aspartate <-> L-aspartate 4-semialdehyde + NADP(+) + phosphate | cytoplasm | - | - | -
hom | L-aspartate 4-semialdehyde + NADPH <-> L-homoserine + NADP(+) | cytoplasm | - | - | -
thrB | ATP + L-homoserine <-> ADP + O-phospho-L-homoserine | cytoplasm | - | - | -
thrC | H2O + O-phospho-L-homoserine <-> L-threonine + phosphate | cytoplasm | - | - | -
unk | L-threonine <-> acetaldehyde + glycine | cytoplasm | - | - | -
adhA | acetaldehyde + H(+) + NADH -> ethanol + NAD(+) | cytoplasm | - | - | -
c180d | ATP + 9 CoA + 9 FAD + 9 NAD(+) + stearate -> 9 acetyl-CoA + AMP + diphosphate + 9 FADH(2) + 9 H(+) + 9 NADH | cytoplasm | - | - | -
accA | acetyl-CoA + ATP + CO2 -> ADP + malonyl-CoA + phosphate | cytoplasm | - | - | -
fabD | acyl-carrier protein + malonyl-CoA <-> CoA + malonyl-[acp] | cytoplasm | - | - | -
c140s | acyl-[acp] + 12 H(+) + 6 malonyl-[acp] + 12 NADPH -> 6 acyl-carrier protein + 6 CO2 + 6 H2O + myristoyl-[acp] + 12 NADP(+) | cytoplasm | - | - | -
fabH | acetyl-CoA + acyl-carrier protein <-> acyl-[acp] + CoA | cytoplasm | - | - | -
c141s | acyl-[acp] + 11 H(+) + 6 malonyl-[acp] + 11 NADPH -> 6 acyl-carrier protein + 6 CO2 + 6 H2O + 11 NADP(+) + tetradecenoyl-[acp] | cytoplasm | - | - | -
acpS | apo-ACP + CoA <-> acyl-carrier protein + adenosine 3',5'-bisphosphate | cytoplasm | - | - | -
acpD | acyl-carrier protein + H2O <-> apo-ACP + pantetheine 4'-phosphate | cytoplasm | - | - | -
ydiD | acyl-carrier protein + H2O <-> apo-ACP + pantetheine 4'-phosphate | cytoplasm | - | - | -
kdtB | ATP + pantetheine 4'-phosphate <-> dephospho-CoA + diphosphate | cytoplasm | - | - | -
yggA | ATP + dephospho-CoA -> ADP + CoA | cytoplasm | - | - | -